MNXR172120: pterin deaminase

Reaction: L-erythro-biopterin (MNXM1363669) + H(+) (MNXM1) + H2O (WATER) = NH4(+) (MNXM729302) + 2,4-Dihydroxy-6-(1,2-dihydroxypropyl)pteridine (MNXM819671)
Mass and charge balanced.
Compounds:
- L-erythro-biopterin (MNXM1363669; chebi:63931), C9H11N5O3, charge 0, SMILES C[C@H](O)[C@H](O)C1=NC2=C(N=C1)N=C(N)NC2=O
- H(+) (MNXM1; mnx:PROTON), H, charge 1, SMILES [H+]
- H2O (WATER; mnx:WATER), H2O, charge 0, SMILES [H]O[H]
- NH4(+) (MNXM729302; chebi:28938), H4N, charge 1, SMILES [H][N+]([H])([H])[H]
- 2,4-Dihydroxy-6-(1,2-dihydroxypropyl)pteridine (MNXM819671; sabiorkM:30036), C9H10N4O4, charge 0, SMILES C[C@@H](O)[C@@H](O)C1=CN=C2N=C(O)N=C(O)C2=N1
EC numbers: 3.5.4.11 (pterin deaminase)

The same reaction in each source database:
- SABIO-RK 14224: H2O + Biopterin = NH3 + 2,4-Dihydroxy-6-(1,2-dihydroxypropyl)pteridine
